2,3-di-(9Z)-octadecenoyl-sn-glycerol (cpd40630) in ModelSEED biochemistry

formula C39H72O5, charge 0; SMILES CCCCCCCC/C=C\CCCCCCCC(=O)OC[C@@H](CO)OC(=O)CCCCCCC/C=C\CCCCCCCC; InChIKey AFSHUZFNMVJNKX-DSSVUWSHSA-N

Synonyms: (2R)-3-hydroxypropane-1,2-diyl (9Z,9'Z)bis-octadec-9-enoate; (R)-diolein; DG(0:0/18:1(omega-9)/18:1(omega-9))

ChEBI 75824

Formed in:
- H2O + Glycerol trioleate => H+ + Oleate + 2,3-di-(9Z)-octadecenoyl-sn-glycerol (rxn50801)
- H2O + 1-hexadecanoyl-2,3-di-(9Z)-octadecenoyl-sn-glycerol => H+ + Palmitate + 2,3-di-(9Z)-octadecenoyl-sn-glycerol (rxn50810)
Consumed in:
- H2O + 2,3-di-(9Z)-octadecenoyl-sn-glycerol => H+ + Oleate + 2-mono-C18:1 (rxn50799)
- Oleoyl-CoA + 2,3-di-(9Z)-octadecenoyl-sn-glycerol <=> CoA + Glycerol trioleate (rxn50813)
- H2O + 2,3-di-(9Z)-octadecenoyl-sn-glycerol => H+ + Oleate + 3-(9Z-octadecenoyl)-sn-glycerol (rxn51568)